# Yes1 (YES proto-oncogene 1, Src family tyrosine kinase)

Organism: Mus musculus
Source: PhosphoSitePlus kinase-substrate dataset
Notation: residue and position, then seven residues on each side, with modifiable residues in lower case

Substrates (3):
- Cttn (cortactin): Y421 RPPssPIyEDAAPFK (in vivo); Y466 TyTSEPVyETTEAPG (in vivo)
- Dlc1 (deleted in liver cancer 1): Y702 SAEDNVNyEGQSAYD in RhoGAP (in vitro, human kinase); Y452 NVPGSILySSSGELA (in vitro, human kinase)
- Prkcd (protein kinase C, delta): Y332 ILDNNGTyGKIWEGS (in vitro); Y311 TTEsVGIyQGFEKKP (in vitro)
